BCAN (brevican)
Signalling relations curated in SPIKE. Organism: Homo sapiens.

Interacts with: MMP1 (IP) [PMID 16189514]; MMP7 (IP) [PMID 16189514]; MMP2 (IP) [PMID 16189514]; FBLN2 (IP) [PMID 16713569]